Type: small molecule
Organism: Homo sapiens

Targets:
1. [this small molecule] up-regulates ECM_synthesis (phenotype) (indirect). PMID 27241222

Regulator: heparan sulfate octasaccharide
Identifier: CHEBI:142519